phospholipase c-epsilon pathway

Organism: Homo sapiens
Source: BioCarta (as imported by the Pathway Interaction Database) plcepathway

Steps (the source gives no order; links and order are inferred where one step's product is used by another):

Reaction 1: Complex assembly
Equation: befar (tn) [extracellular region] + EP1R (PTGER1) [plasma membrane] → Prostaglandin E1/PGE1R
Where:
  Prostaglandin E1/PGE1R = complex of befar (tn), EP1R (PTGER1)
Next: step 2

Reaction 2
Equation: G-alpha-S/AC {form 1} → G-alpha-S/AC {active, form 2}
Catalysed by: Prostaglandin E1/PGE1R
Where:
  G-alpha-S/AC {form 1} = complex of G-alpha-S (GNAS), AC
  G-alpha-S/AC {active, form 2} = complex of G-alpha-S (GNAS), AC
Next: step 7

Reaction 3: Complex assembly
Equation: B2AR (ADRB2) [plasma membrane] + Forskolin [plasma membrane] → Forskolin/B2AR
Where:
  Forskolin/B2AR = complex of B2AR (ADRB2), Forskolin
Next: step 4

Reaction 4
Equation: G-alpha-S/AC {form 1} → G-alpha-S/AC {active, form 2}
Catalysed by: Forskolin/B2AR
Next: step 7

Reaction 5: Complex assembly
Equation: B2AR (ADRB2) [plasma membrane] + Epinephrine [extracellular region] → Epinephrine/B2AR
Where:
  Epinephrine/B2AR = complex of B2AR (ADRB2), Epinephrine
Next: step 6

Reaction 6
Equation: G-alpha-S/AC {form 1} → G-alpha-S/AC {active, form 2}
Catalysed by: Epinephrine/B2AR
Next: step 7

Reaction 7
Equation: atp → cyclic amp
Catalysed by: G-alpha-S/AC {active, form 2}
Next: step 8, step 13

Reaction 8
Equation: EPAC (RAPGEF3) → EPAC (RAPGEF3) {active}
Catalysed by: cyclic amp
Next: step 9

Reaction 9
Equation: RAP2B + guanosine 5`-triphosphate → nucleoside diphosphate + RAP2B {active}
Catalysed by: EPAC (RAPGEF3) {active}
Next: step 10

Reaction 10
Equation: PLCE1 → PLCE1 {active}
Catalysed by: RAP2B {active}
Next: step 11

Reaction 11
Equation: PIP2 → IP3 + DAG
Catalysed by: PLCE1 {active}
Next: step 12

Reaction 12: Transport
Equation: calcium → calcium [cytoplasm]
Catalysed by: IP3

Reaction 13
Equation: PKA → PKA {active}
Catalysed by: cyclic amp
Negative regulators: H89
Where:
  PKA = complex of PKA regulatory type II alpha (PRKAR2A), PKA regulatory type II beta (PRKAR2B), PKA catalytic gamma (PRKACG), PKA regulatory type I alpha (PRKAR1A), PKA catalytic beta (PRKACB), PKA regulatory type I beta (PRKAR1B)
  PKA {active} = complex of PKA regulatory type II alpha (PRKAR2A), PKA regulatory type II beta (PRKAR2B), PKA catalytic gamma (PRKACG), PKA regulatory type I alpha (PRKAR1A), PKA catalytic beta (PRKACB), PKA regulatory type I beta (PRKAR1B)

Members (12): ADRB2, GNAS, PLCE1, PRKACB, PRKACG, PRKAR1A, PRKAR1B, PRKAR2A, PRKAR2B, PTGER1, RAP2B, RAPGEF3